pyruvate fermentation to butanol I

12 reactions in ModelSEED biochemistry, ordered through shared intermediates.

1. butanal:NAD+ oxidoreductase (CoA-acylating) (rxn00869): NAD + CoA + Butanal <=> NADH + H+ + Butyryl-CoA. EC 1.2.1.10, 1.2.1.57, 1.2.1.87; dG'0 0.0 +/- 0.8 kcal/mol (eQuilibrator)
2. short-chain acyl-coenzyme A dehydrogenase (rxn19247): Butyryl-CoA + ETF-Oxidized <=> Crotonyl-CoA + ETF-Reduced. EC 1.3.8.1
3. (S)-3-Hydroxybutanoyl-CoA hydro-lyase (rxn02167): (S)-3-Hydroxybutyryl-CoA <=> H2O + Crotonyl-CoA. EC 4.2.1.-, 4.2.1.17, 4.2.1.55; dG'0 0.8 +/- 0.3 kcal/mol (openTECR)
4. butanal:NADP+ oxidoreductase (CoA-acylating) (rxn00870): NADP + CoA + Butanal <=> NADPH + H+ + Butyryl-CoA. EC 1.2.1.57; dG'0 -0.0 +/- 0.8 kcal/mol (eQuilibrator)
5. (S)-3-Hydroxybutanoyl-CoA:NAD+ oxidoreductase (rxn01451): NAD + (S)-3-Hydroxybutyryl-CoA <=> NADH + H+ + Acetoacetyl-CoA. EC 1.1.1.211, 1.1.1.35; dG'0 2.1 +/- 1.7 kcal/mol (openTECR)
6. Acetyl-CoA:acetyl-CoA C-acetyltransferase (rxn00178): 2 Acetyl-CoA <=> CoA + Acetoacetyl-CoA. EC 2.3.1.9; dG'0 5.7 +/- 0.6 kcal/mol (openTECR)
7. R03544 (rxn02527): NADH + H+ + Butanal <=> NAD + n-Butanol. EC 1.1.1.-; dG'0 -3.7 +/- 0.0 kcal/mol (openTECR)
8. R03545 (rxn02528): NADPH + H+ + Butanal <=> NADP + n-Butanol. EC 1.1.1.-; dG'0 -6.8 +/- 0.6 kcal/mol (eQuilibrator)
9. butanal:NAD(P)+ oxidoreductase (CoA-acylating) (rxn19244): CoA + Butanal + NAD-P-OR-NOP <=> H+ + Butyryl-CoA + NADH-P-OR-NOP. EC 1.2.1.57
10. pyruvate oxidoreductase (rxn20651): CoA + Pyruvate + Oxidized-ferredoxins <=> CO2 + Acetyl-CoA + H+ + Reduced-ferredoxins. EC 1.2.7.1
11. unnamed reaction (rxn43338): CoA => 2 Acetyl-CoA
12. unnamed reaction (rxn45876): CoA + Pyruvate + 2 Oxidized-ferredoxins <=> CO2 + Acetyl-CoA + H+ + 2 Reduced-ferredoxins

Classes: Pyruvate Fermentation to Butanol; Fermentation of Pyruvate; Fermentation to Alcohols; ; Generation of Precursor Metabolite and Energy

Contained in: superpathway of Clostridium acetobutylicum solventogenic fermentation; glycerol degradation to butanol; superpathway of Clostridium acetobutylicum acidogenic and solventogenic fermentation